Curated chemical-gene interactions, Comparative Toxicogenomics Database
Organism: Rattus norvegicus

The compound binds to protein:
- Drd2, Htr1a (PMID 14767715)

Interactions in context:
- [N-(2-(4-(2-methoxyphenyl)-1-piperazinyl)ethyl)-N-(2-pyridinyl)cyclohexanecarboxamide binds to and results in decreased activity of HTR1A protein] which results in increased susceptibility to the compound (PMID 15996562)

Compound: sarizotan (MeSH C443959)
